Relations of Homo sapiens HSPA1L in PhosphoSitePlus, through Pathway Commons

HSPA1L has its phosphorylation controlled by MAPKAPK2 [PMID 31642047].